ZXDA (zinc finger X-linked duplicated A)
Homo sapiens, CollecTRI

Content: signed transcription factor to target gene interactions collected from curated and text-mined resources

Targets with no sign in the literature, counted as activated by default (2):
- CDKN2A (cyclin dependent kinase inhibitor 2A): HTRI; PMID 19340300
- HLA-E (major histocompatibility complex, class I, E): ExTRI; PMID 19777325
